cerotoyl-CoA (cpd26581) in ModelSEED biochemistry

formula C47H82N7O17P3S, charge -4, mass 1145.0; SMILES CCCCCCCCCCCCCCCCCCCCCCCCCC(=O)SCCNC(=O)CCNC(=O)[C@H](O)C(C)(C)COP(=O)([O-])OP(=O)([O-])OC[C@H]1O[C@@H](n2cnc3c(N)ncnc32)[C@H](O)[C@@H]1OP(=O)([O-])[O-]; InChIKey FHLYYFPJDVYWQH-CPIGOPAHSA-J

Synonyms: 26:0 CoA(4-); 3'-phosphonatoadenosine 5'-(3-{(3R)-3-hydroxy-4-[(3-{[2-(hexacosanoylsulfanyl)ethyl]amino}-3-oxopropyl)amino]-2,2-dimethyl-4-oxobutyl} diphosphate); C26:0-CoA(4-); C26:0-coenzyme A(4-); cerotoyl-CoA(4-); cerotoyl-coenzyme A(4-); hexacosanoyl-CoA; hexacosanoyl-coenzyme A(4-)

MetaCyc CPD1G-277; ChEBI 64868

Formed in:
- H2O [inside] + ATP [inside] + cerotoyl-CoA [inside] => ADP [inside] + Phosphate [inside] + H+ [inside] + cerotoyl-CoA [outside] (rxn18903, EC 3.6.3.47)
- NADPH + H+ + (2E)-cerotenoyl-CoA => NADP + cerotoyl-CoA (rxn19047, EC 1.3.1.-)
- H+ + 2-carboxyl-cerotoyl-CoA => CO2 + cerotoyl-CoA (rxn26656, EC 6.4.1.3)
- CoA + Cerotoyl-ACPs <=> ACP + cerotoyl-CoA (rxn26676, EC 2.3.1.-)
- H2O [inside] + ATP [inside] + cerotoyl-CoA [inside] => ADP [inside] + Phosphate [inside] + H+ [outside] + cerotoyl-CoA [outside] (rxn27596, EC 3.6.3.47)
- ATP + CoA + hexacosanoate <=> PPi + AMP + cerotoyl-CoA (rxn51785)
- CoA + a cerotoyl-[acp domain within a fatty acid synthase] <=> cerotoyl-CoA + an [acyl carrier protein] domain within a fatty acid synthase (rxn57638)
Consumed in:
- O2 + cerotoyl-CoA => H2O2 + (2E)-cerotenoyl-CoA (rxn35689, EC 1.3.3.6)
- ATP + H2CO3 + cerotoyl-CoA <=> ADP + Phosphate + H+ + 2-carboxyl-cerotoyl-CoA (rxn48332)
- Phytosphingosine + cerotoyl-CoA <=> CoA + H+ + N-hexacosanoyl-4-hydroxysphinganine (rxn50176)
- Sphinganine + cerotoyl-CoA <=> CoA + H+ + Cer(d18:0/26:0) (rxn50177)
- cerotoyl-CoA + (4R)-hydroxyeicosasphinganine <=> CoA + H+ + N-hexacosanoyl-eicosan-(4R)-hydroxysphinganine (rxn50226)
- H+ + Malonyl-CoA + cerotoyl-CoA <=> CoA + CO2 + 3-oxooctacosanyol-CoA (rxn50512)
- H2O + cerotoyl-CoA => CoA + H+ + hexacosanoate (rxn51249)
- H+ + cerotoyl-CoA + oxidized [electron-transfer flavoprotein] <=> Reduced electron-transferring flavoprotein + (2E)-cerotenoyl-CoA (rxn52577)
- Glycine + cerotoyl-CoA <=> CoA + H+ + N-hexacosanoylglycine (rxn52835)